C1b-C4a:X+*-*+O4a:C1b-C1b
KEGG reaction class RC01740 (atom-type changes at the reaction centre, the different atoms and the matched atoms)

Substrate-product pairs
- 1,2-Dibromoethane / 2-Bromoacetaldehyde

Reactions
- 1,2-Dibromoethane + NADPH + Oxygen + H+ <=> 2-Bromoacetaldehyde + NADP+ + H2O + Hydrobromic acid (R07112)

Pathways
- Metabolism of xenobiotics by cytochrome P450 (rn00980)

Orthologs
- cytochrome P450 family 2 subfamily E1 [EC:1.14.14.-] (K07415)
